2'-Me-CCPA
Type: synthetic organic

Targets:
- A1 receptor [ADORA1] (agonist, selective; pKB 8.5; human; PMID 15743197)
- A3 receptor [Adora3] (agonist, selective; pKi 5.3; rat; PMID 9572897)